chrd (ZFIN:ZDB-GENE-990415-33)
GO-CAM causal activity model. Organism: Danio rerio.

Annotated activities:
- chrd acts causally upstream of or within otic placode formation [PMID 19418450]
- chrd acts causally upstream of or within somitogenesis [PMID 23246591]
- chrd acts causally upstream of or within caudal fin morphogenesis [PMID 15604098]
- chrd acts causally upstream of or within heart looping [PMID 9334285]
- chrd acts causally upstream of or within negative regulation of BMP signaling pathway [PMID 21558420]
- chrd acts causally upstream of or within anterior/posterior axis specification [PMID 19369398]
- chrd acts causally upstream of or within dorsal/ventral pattern formation [PMID 16890217]
- chrd acts causally upstream of or within specification of animal organ position [PMID 10903181]
- chrd acts causally upstream of or within determination of ventral identity [PMID 15525664]
- chrd acts causally upstream of or within regulation of BMP signaling pathway (part of heart jogging) [PMID 9334285]
- chrd acts causally upstream of or within embryonic hemopoiesis [PMID 15572152]
- chrd acts causally upstream of or within Kupffer's vesicle development [PMID 20925124]
- chrd acts causally upstream of or within determination of left/right symmetry [PMID 9334285]
- chrd acts causally upstream of or within embryonic heart tube morphogenesis [PMID 9334285]
- chrd acts causally upstream of or within dorsal convergence [PMID 17331724]
- chrd acts causally upstream of or within determination of heart left/right asymmetry [PMID 20925124]
- chrd has protein binding; input bmper [PMID 20886103]